Left side:
- 12-methyltridecanoate [isomyristate]: CHEBI:84193; formula C14H27O2, charge -1; SMILES CC(C)CCCCCCCCCCC(=O)[O-]
- ATP [ATP(4−)]: CHEBI:30616; formula C10H12N5O13P3, charge -4; SMILES Nc1ncnc2c1ncn2[C@@H]1O[C@H](COP(=O)([O-])OP(=O)([O-])OP(=O)([O-])[O-])[C@@H](O)[C@H]1O
- CoA [coenzyme A(4−)]: CHEBI:57287; formula C21H32N7O16P3S, charge -4; SMILES CC(C)(COP(=O)([O-])OP(=O)([O-])OC[C@H]1O[C@@H](n2cnc3c(N)ncnc32)[C@H](O)[C@@H]1OP(=O)([O-])[O-])[C@@H](O)C(=O)NCCC(=O)NCCS
Right side:
- 12-methyltridecanoyl-CoA [isomyristoyl-CoA(4−)]: CHEBI:84195; formula C35H58N7O17P3S, charge -4; SMILES CC(C)CCCCCCCCCCC(=O)SCCNC(=O)CCNC(=O)[C@H](O)C(C)(C)COP(=O)([O-])OP(=O)([O-])OC[C@H]1O[C@@H](n2cnc3c(N)ncnc32)[C@H](O)[C@@H]1OP(=O)([O-])[O-]
- AMP [adenosine 5'-monophosphate(2−)]: CHEBI:456215; formula C10H12N5O7P, charge -2; SMILES Nc1ncnc2c1ncn2[C@@H]1O[C@H](COP(=O)([O-])[O-])[C@@H](O)[C@H]1O
- diphosphate [diphosphate(3−)]: CHEBI:33019; formula HO7P2, charge -3; SMILES O=P([O-])([O-])OP(=O)([O-])O
Reaction SMILES (left to right): CC(C)CCCCCCCCCCC(=O)[O-].NC1=NC=NC2=C1N=CN2[C@@H]1O[C@H](COP(=O)([O-])OP(=O)([O-])OP(=O)([O-])[O-])[C@@H](O)[C@H]1O.CC(C)(COP(=O)([O-])OP(=O)([O-])OC[C@H]1O[C@@H](N2C=NC3=C2N=CN=C3N)[C@H](O)[C@@H]1OP(=O)([O-])[O-])[C@@H](O)C(=O)NCCC(=O)NCCS>>CC(C)CCCCCCCCCCC(=O)SCCNC(=O)CCNC(=O)[C@H](O)C(C)(C)COP(=O)([O-])OP(=O)([O-])OC[C@H]1O[C@@H](N2C=NC3=C2N=CN=C3N)[C@H](O)[C@@H]1OP(=O)([O-])[O-].NC1=NC=NC2=C1N=CN2[C@@H]1O[C@H](COP(=O)([O-])[O-])[C@@H](O)[C@H]1O.O=P([O-])([O-])OP(=O)([O-])O
Status: approved, chemically balanced.

Enzymes curated in Swiss-Prot (2 proteins, 1 organisms):
- Mycobacterium tuberculosis (strain ATCC 25618 / H37Rv): fadD6, Medium/long-chain-fatty-acid--CoA ligase FadD6 (O05307; physiological direction left-to-right; experimental; PMID:15984864); fadD19, Medium/long-chain-fatty-acid--CoA/3-oxocholest-4-en-26-oate--CoA ligase (P9WQ51; physiological direction left-to-right; experimental; PMID:15984864)

Literature: PMID:15984864

These participants make up RHEA:44208: 12-methyltridecanoate + ATP + CoA = 12-methyltridecanoyl-CoA + AMP + diphosphate
Gene Ontology function: GO:0004467 long-chain fatty acid-CoA ligase activity
Specific form of: a long-chain fatty acid + ATP + CoA = a long-chain fatty acyl-CoA + AMP + diphosphate (RHEA:15421)
